Allium tuberosum leaf
KEGG drug D12039
Also called: Allii tuberosi folium

Properties:
  Source: Allium tuberosum

Efficacy:
  Analeptic, Analgesic

Classification:
  Risk category of Japanese OTC drugs > Third-class OTC drugs > Crude drugs > Leek
  Traditional Chinese Medicine in Japan > Crude drugs > Drugs for Qi > Drugs for replenishing Qi
  Crude drugs > Monocot plants > Liliaceae (lily family)

Comment:
  Liliaceae (lily family) Allium tuberosum leaf

Cross-references:
  PubChem: 497620452
